MNXR143730: levanase

Reaction: Levanbiose (MNXM12101) = (2->6)-beta-D-fructan (MNXM733773)
Not balanced or not checked.
Compounds:
- Levanbiose (MNXM12101; chebi:6435), C12H22O11, charge 0, SMILES OC[C@H]1O[C@@](CO)(OC[C@H]2O[C@](O)(CO)[C@@H](O)[C@@H]2O)[C@@H](O)[C@@H]1O
- (2->6)-beta-D-fructan (MNXM733773; chebi:16703), C18H32O16, charge 0, SMILES OC[C@H]1O[C@@](CO)(OC[C@H]2O[C@@](CO)(OC[C@H]3O[C@](O)(CO)[C@@H](O)[C@@H]3O)[C@@H](O)[C@@H]2O)[C@@H](O)[C@@H]1O
EC numbers: 3.2.1.65 (levanase)

The same reaction in each source database:
- KEGG R11311: Levan <=> Levanbiose
